Endosulfan
Drosophila simulans, Comparative Toxicogenomics Database, MeSH D004726

Interactions in context:
- Endosulfan inhibits the reaction [1-(4-ethynylphenyl)-4-propyl-2,6,7-trioxabicyclo(2.2.2)octane binds to RDL protein] (PMID 7885191)
